microRNA: hsa-miR-374b-5p
Species: Homo sapiens
Database: DIANA-TarBase

Experimentally supported targets (153):
ACTR3, ADAM10, ADI1, ADIPOR1, AGFG1, AGPAT5, ANKRD44, ARHGAP42, ARPP19, ATM, ATP6V1G1, ATRAID, BCL2, BCOR, BLOC1S6, BMI1, C1GALT1, CAV1, CBL, CCL20, CCL7, CCNG2, CD109, CD58, CD82,
CDK2, CELF1, CENPL, CHD9, CNOT4, COPB2, COPS2, CRYM, CSTF3, DESI1, DIAPH2, DMAC2L, DNAAF5, DNAJB14, DUSP11, DUSP7, E2F7, EFCAB14, EIF3A, ETNK1, FAM177A1, FANCL, FAR1, FBXO33, FMR1,
FNDC3B, FNIP1, FRMD6, FRS2, GNA13, GOLGA8B, GOLM2, GTF2A1, HLA-DPA1, HNRNPAB, IDI1, IFIT5, IKBIP, INO80D, INTS9, ITGAV, JMJD1C, KCTD18, KIF20A, KLHDC1, KLHL15, LAPTM4A, LARP1, LDLRAD4, LEPROT,
LHFPL2, LNPEP, LRIG3, LTBP1, LY75, MAML1, MAN1A2, MBD6, MEAF6, METAP2, METTL9, MMD, MORC3, MTHFD2, NAA30, NAMPT, NHLRC2, NR3C1, NXT2, PALS2, PCMTD1, PELI1, PFKFB2, PHTF2, PKD2,
PLAGL2, PPFIBP1, PRKAR1A, PRRC2C, PSAT1, PTEN, R3HDM1, RAB11FIP2, RAB21, RAB3B, RAN, RARS1, RC3H2, RFX7, RGS1, RGS17, RNF166, RNF44, SEC24A, SGPP2, SLC16A7, SLC1A1, SLC20A1, SLC30A1, SLC38A2,
SLC7A11, SNX27, SOCS5, SPRED1, SPTY2D1, SRSF7, SSR3, STAG2, STRN, TANC1, TCERG1, TMEM64, TNFAIP3, TNRC6A, TRAF5, TRAPPC8, UHMK1, VAV2, WIPF1, XRCC5, ZC3H12C, ZCCHC2, ZMAT3, ZMYND8, ZNF281,
ZNF33A, ZNF595, ZNF678
